Tlr12 (MGI:MGI:3045221)
GO-CAM causal activity model. Organism: Mus musculus.

Annotated activities:
- Tlr12 acts causally upstream of or within defense response to protozoan [PMID 19050265]